Organism: Mus musculus

Ligands in cell-cell communication lists:
1. Thbs1 (Thrombospondin-1): listed by Baccin 2020; ecm ligand; curators' verdict: correct; PMID 18653767

Receptor: Calr+Lrp1